Tubocurarine
Mus musculus, Comparative Toxicogenomics Database, MeSH D014403

Tubocurarine results in decreased expression of mRNA:
- Pou5f1 (PMID 15612475)

Interactions in context:
- Tubocurarine promotes the reaction [Dichlorvos results in increased phosphorylation of ACHE protein] (PMID 10421444)
- Tubocurarine promotes the reaction [haloxon results in increased phosphorylation of ACHE protein] (PMID 10421444)
- Tubocurarine promotes the reaction [Paraoxon results in increased phosphorylation of ACHE protein] (PMID 10421444)
- Tubocurarine inhibits the reaction [CHRNA1 protein binds to PLAU protein] (PMID 19690163)
- Tubocurarine inhibits the reaction [Nicotine results in increased expression of CHRNA4 protein] (PMID 7756618)
- Tubocurarine inhibits the reaction [Nicotine results in increased expression of CHRNB2 protein] (PMID 7756618)
- Tubocurarine inhibits the reaction [Nicotine results in increased expression of POU5F1 mRNA] (PMID 15749260)
- Tubocurarine inhibits the reaction [Nicotine results in increased expression of SFTPA1 mRNA] (PMID 9458815)
- Tubocurarine inhibits the reaction [Nicotine results in increased expression of SFTPC mRNA] (PMID 9458815)
- Tubocurarine inhibits the reaction [Nicotine results in increased expression of ZFP42 mRNA] (PMID 15749260)
